MNXR184580: reaction in the MetaNetX namespace

Reaction: H(+) (MNXM1) + bromide (MNXM740736) + spongiadioxin C (MNXM818686) = 2,4-dibromo-6-(2,4-dibromo-6-hydroxyphenoxy)phenol (MNXM818685)
Mass and charge balanced.
Compounds:
- H(+) (MNXM1; mnx:PROTON), H, charge 1, SMILES [H+]
- bromide (MNXM740736; chebi:15858), Br, charge -1, SMILES [Br-]
- spongiadioxin C (MNXM818686; metacycM:CPD-20564), C12H5Br3O3, charge 0, SMILES OC1=CC(Br)=CC2=C1OC1=CC(Br)=CC(Br)=C1O2
- 2,4-dibromo-6-(2,4-dibromo-6-hydroxyphenoxy)phenol (MNXM818685; metacycM:CPD-20563), C12H6Br4O3, charge 0, SMILES OC1=C(OC2=C(O)C(Br)=CC(Br)=C2)C(Br)=CC(Br)=C1

The same reaction in each source database:
- MetaCyc RXN-19111: 2,4-dibromo-6-(2,4-dibromo-6-hydroxyphenoxy)phenol => spongiadioxin C + bromide + H+
- ModelSEED rxn42387: H+ + 2,4-dibromo-6-(2,4-dibromo-6-hydroxyphenoxy)phenol = HBr + 3,6,8-tribromooxanthren-1-ol
